A drug

Properties
Formula: C10H12O4
Exact mass: 196.0736
Mol weight: 196.20

Efficacy
Skin irritant, Wart removal

Diseases
Molluscum contagiosum

This drug is Cantharidin (JAN/USAN).
KEGG drug D11745
Also called: Ycanth (TN)

Classification
USP drug classification > Dermatological Agents > Dermatological Agents, Other > Dermatological Agents, Miscellaneous > Cantharidin
Therapeutic category of drugs in Japan > 2  Agents affecting individual organs > 26  Epidermides > 264  Analgesics, anti-itchings, astringents, anti-inflammatory agents > 2649  Others
New drug approvals in the USA [br08319.html] > New molecular entities and new therapeutic biological products
New drug approvals in Japan [br08318.html] > Drugs with new active ingredients
New drug approvals in the USA, Europe and Japan [br08328.html] > Approval dates by FDA, EMA and PMDA

Comment
Treatment of Molluscum contagiosum
Same as: C16778
Therapeutic category: 2649
Product: D11745<JP/US>

Cross-references
CAS: 56-25-7
PubChem: 405226611
